Organism: Saccharomyces cerevisiae (strain ATCC 204508 / S288c) (Baker's yeast)

Member: Dihydrofolate synthetase, gene FOL3 (YMR113W), UniProt Q12676, EC 6.3.2.12
  7,8-dihydropteroate + L-glutamate + ATP => 7,8-dihydrofolate + ADP + phosphate + H(+) [RHEA:23584] PMID:11731153
  Location: Cytoplasm
  Function: Glutamate-adding enzyme which catalyzes the binding of the first glutamyl side chain to dihydropteroate. Leads to the de nove synthesis of tetrahydrofolate.
Member: Folylpolyglutamate synthase, gene MET7 (YOR241W), UniProt Q08645, EC 6.3.2.17
  (6S)-5,6,7,8-tetrahydrofolyl-(gamma-L-Glu)(n) + L-glutamate + ATP = (6S)-5,6,7,8-tetrahydrofolyl-(gamma-L-Glu)(n+1) + ADP + phosphate + H(+) [RHEA:10580] PMID:10775416, PMID:10799479
  Cofactors: a monovalent cation
  Location: Mitochondrion. Mitochondrion inner membrane. Mitochondrion matrix. Cytoplasm
Member: Probable folylpolyglutamate synthase, gene RMA1 (YKL132C), UniProt P36001, EC 6.3.2.17
  (6S)-5,6,7,8-tetrahydrofolyl-(gamma-L-Glu)(n) + L-glutamate + ATP = (6S)-5,6,7,8-tetrahydrofolyl-(gamma-L-Glu)(n+1) + ADP + phosphate + H(+) [RHEA:10580]
  Location: Mitochondrion
  Function: Conversion of folates to polyglutamate derivatives.

Pathway: tetrahydrofolylpolyglutamate biosynthesis (cofactor biosynthesis) in Saccharomyces cerevisiae (strain ATCC 204508 / S288c) (Baker's yeast).
